Organism: Homo sapiens
Source: scConnect, family

Members (6):
- SLC4A10, SLC4A11, SLC4A4, SLC4A5, SLC4A7, SLC4A8

Category: Sodium-dependent HCO3- transporters